S-adenosylmethioninamine biosynthesis in Bos taurus (Bovine)

Class: Amine and polyamine biosynthesis

Sub-pathway: S-adenosylmethioninamine from S-adenosyl-L-methionine
Step 1 of 1: S-adenosylmethionine decarboxylase proenzyme, gene AMD1, UniProt P50243, EC 4.1.1.50
  S-adenosyl-L-methionine + H(+) = S-adenosyl 3-(methylsulfanyl)propylamine + CO2 [RHEA:15981]
  Cofactors: pyruvate
  Function: Essential for biosynthesis of the polyamines spermidine and spermine. Promotes maintenance and self-renewal of embryonic stem cells, by maintaining spermine levels.
